Mir133a-1hg PMID:29606596
GO-CAM causal activity model. Organism: Mus musculus.
Gene products: Mef2a, Mir133a-1hg, Mir382, Mir411, Mir541, Mir543

Activities:
1. activity of Mef2a [direct assay: PMID 29606596]
   part of: positive regulation of gene expression [PMID 29606596]
2. activity of Mir133a-1hg [direct assay, mutant phenotype: PMID 29606596]
   part of: negative regulation of gene expression (input Mef2a) [PMID 29606596]
3. activity of Mir382 [direct assay: PMID 29606596]
   part of: negative regulation of gene expression [PMID 29606596]
4. activity of Mir411 [direct assay: PMID 29606596]
   part of: negative regulation of gene expression [PMID 29606596]
5. activity of Mir541 [direct assay: PMID 29606596]
   part of: negative regulation of gene expression [PMID 29606596]
6. activity of Mir543 [direct assay: PMID 29606596]
   part of: negative regulation of gene expression [PMID 29606596]
7. activity of Mir133a-1hg [mutant phenotype: PMID 29606596]
   is causally upstream of or within step 8 (locomotory behavior) [mutant phenotype: PMID 29606596]
8. locomotory behavior
   Endurance Running
9. activity of Mir133a-1hg [mutant phenotype: PMID 29606596]
   is causally upstream of or within step 10 (mitochondrion organization) [mutant phenotype: PMID 29606596]
10. mitochondrion organization
   Impairs Mitochondrial Morphology, and Function